Two major pathways to apoptosis
Pilot and feasibility study: prospective proteomic profiling of mammary epithelial cells from high-risk women provides evidence of activation of pro-survival pathways. Catherine Ibarra-Drendall, et al. Breast Cancer Res Treat. ;132(2):487-498. PMC3638770, F4

Two major pathways to apoptosis. The mitochondrial pathway (right) is activated by cellular stress signals, including growth factor withdrawal and DNA damage, and often results in activation of pro-apoptotic Bcl-2 family members (Bad, Bid, Bim, and Bax). These pro-apoptotic proteins form dimers with anti-apoptotic Bcl-xL and Bcl-2 at the surface of mitochondria, resulting in mitochondrial membrane permeabilization (MMP) and subsequent release of cytochrome C (Cyto C). Consequently, Apaf-1 and procaspase9 associate with Cyto C to form an apoptosome, resulting in caspase9 activation. Procaspase3 is then cleaved by caspase9 to form caspase3, committing the cell to apoptosis. Inhibition of apoptosis is primarily mediated by components of the RTK/PI3K/Akt signaling pathway. The death receptor-mediated pathway (left) is triggered by members of the Fas (or CD95) receptor superfamily upon stimulation by FasL. This interaction results in the formation of death-inducing complex, which comprises FADD (Fas-associated death domain protein) and procaspase8, and subsequent caspase8/3 activation. The activity of caspase3 is antagonized by IAPs (inhibitors of apoptosis), which in turn are antagonized by SMAC (second mitochondria-derived activator of caspase) []

Possible Homo sapiens genes, matched automatically to the figure's text: FADD, BAD, BID, BAX, ATM
